RhaR regulon
Chloroflexus aggregans DSM 9485, RegPrecise 3

Biological process: Rhamnose utilization
Effector: Rhamnose
Regulator family: DeoR
Regulator locus tag: Cagg_3309
Regulog: RhaR - Chloroflexia
Regulator type: Transcription factor
Regulation mode: repressor
Size: 9 genes in 1 operons
Method: comparative genomics reconstruction; positions are relative to the first gene's start codon

Regulated operons:
Operon rhaR-rhaG-rhaH-rhaJ-rhaF-rhaM-rhaA-rhaEW-rhaB
  Sites: TCGTAA-(4)-TCGAAA at -140 (score 7.2); TCGAAA-(4)-TTGACA at -130 (score 6.9); TTGACA-(4)-TTGAAA at -120 (score 6.7)
  rhaR (Cagg_3309): Transcriptional regulator of rhamnose utilization, DeoR family
  rhaG (Cagg_3310): L-rhamnose ABC transporter, duplicated ATP-binding component
  rhaH (Cagg_3311): L-rhamnose ABC transporter, permease component 1
  rhaJ (Cagg_3312): L-rhamnose ABC transporter, permease component 2
  rhaF (Cagg_3313): L-rhamnose ABC transporter, duplicated periplasmic rhamnose-binding protein
  rhaM (Cagg_3314): L-rhamnose mutarotase
  rhaA (Cagg_3315): L-rhamnose isomerase (EC 5.3.1.14)
  rhaEW (Cagg_3316): Rhamnulose-1-phosphate aldolase (EC 4.1.2.19) / lactaldehyde dehydrogenase (EC 1.2.1.22)
  rhaB (Cagg_3317): Rhamnulokinase (EC 2.7.1.5)
